Organism: Escherichia coli K-12 MG1655
Location: Cell inner membrane; Multi-pass membrane protein
General function: Inorganic ion transport and metabolism
Specific function: Probably involved in the transfer of electrons from the quinone pool to the type-c cytochromes

## Reactions
3 Menaquinol 8 + 2 Hydrogen ion + Nitrite => 3 Menaquinone 8 + 2 Water + Ammonium

## Metabolites
Ammonium; Hydrogen ion; Menaquinol 8; Nitrite; Ubiquinol-8; Ubiquinone-8; Water

## References
PMID 8265357, PMID 9278503, PMID 15919996, PMID 16738553, PMID 8057835

Protein: Protein nrfD (nrfD, b4073, UniProt P32709)